Early SARS-CoV-2 Infection Events

Organism: Homo sapiens
Source: Reactome R-HSA-9772572

Parent pathway: SARS-CoV-2 Infection
Child pathways:
- SARS-CoV-2 Genome Replication and Transcription
- Attachment and Entry
- Translation of Replicase and Assembly of the Replication Transcription Complex

The initial steps of SARS-CoV-2 infection involve the specific binding of the coronavirus spike (S) protein to the cellular entry receptor, angiotensin-converting enzyme 2 (ACE2). The expression and tissue distribution of entry receptors consequently influence viral tropism and pathogenicity. Besides receptor binding, the proteolytic cleavage of coronavirus S proteins by host cell-derived proteases is essential to permit fusion. SARS-CoV has been shown to use the cell-surface serine protease TMPRSS2 for priming and entry, although the endosomal cysteine proteases cathepsin B (CatB) and CatL can also assist in this process. During the intracellular life cycle SARS-CoV-2 express and replicate their genomic RNA to produce full-length copies that are incorporated into newly produced viral particles. Coronaviruses possess remarkably large RNA genomes flanked by 5' and 3' untranslated regions that contain cis-acting secondary RNA structures essential for RNA synthesis. At the 5' end, the genomic RNA features two large open reading frames (ORFs; ORF1a and ORF1b) that occupy two-thirds of the capped and polyadenylated genome. Coronavirus S proteins are homotrimeric class I fusion glycoproteins that are divided into two functionally distinct parts (S1 and S2). The surface-exposed S1 contains the receptor-binding domain (RBD) that specifically engages the host cell receptor, thereby determining virus cell tropism and pathogenicity. Besides receptor binding, the proteolytic cleavage of coronavirus S proteins by host cell-derived proteases is essential to permit fusion. SARS-CoV has been shown to use the cell-surface serine protease TMPRSS2 for priming and entry, although the endosomal cysteine proteases cathepsin B (CatB) and CatL can also assist in this process The release of the coronavirus genome into the host cell cytoplasm upon entry marks the onset of a complex programme of viral gene expression, which is highly regulated in space and time. The translation of ORF1a and ORF1b from the genomic RNA produces two polyproteins, pp1a and pp1ab, respectively. ORF1a and ORF1b encode 15-16 non-structural proteins (nsp), of which 15 compose the viral replication and transcription complex (RTC) that includes, amongst others, RNA-processing and RNA-modifying enzymes and an RNA proofreading function necessary for maintaining the integrity of the >30kb coronavirus genome. The establishment of the viral RTC is crucial for virus replication The release of the coronavirus genome into the host cell cytoplasm upon entry marks the onset of a complex programme of viral gene expression, here divided into early and late.
Evidence (PubMed): 12730501, 33116300

Participating genes (sub-pathways included) (42): 11236, 11237, 11320, 11325, 11331, ACE2, AGRN, BECN1, CHMP2A, CHMP2B, CHMP3, CHMP4A, CHMP4B, CHMP4C, CHMP6, CHMP7, CTSL, DDX5, FURIN, GPC1, GPC2, GPC3, GPC4, GPC5, GPC6, HAVCR1, HSPG2, ISCU, MAP1LC3B, NRP1, PIK3C3, PIK3R4, RB1, SDC1, SDC2, SDC3, SDC4, TMPRSS2, UVRAG, VCP, VHL, ZCRB1
Severe acute respiratory syndrome coronavirus 2 genes: 3a, 7a, E, M, MN908947.3, N, ORF1ab, S, rep